Valine, leucine and isoleucine degradation

58 reactions in ModelSEED biochemistry, ordered through shared intermediates.

1. (R)-Methylmalonyl-CoA CoA-carbonylmutase (rxn00602): L-methylmalonyl-CoA <=> Succinyl-CoA. EC 5.4.99.2; dG'0 -1.8 +/- 0.1 kcal/mol (openTECR)
2. succinyl-CoA:acetoacetate CoA-transferase (rxn00290): Succinyl-CoA + Acetoacetate <=> Succinate + Acetoacetyl-CoA. EC 2.8.3.5; dG'0 3.2 +/- 0.5 kcal/mol (openTECR)
3. acetyl-CoA:acetoacetyl-CoA C-acetyltransferase (thioester-hydrolysing, carboxymethyl-forming) (rxn01454): H2O + Acetyl-CoA + Acetoacetyl-CoA => CoA + H+ + HMG-CoA. EC 2.3.3.10, 4.1.3.5; dG'0 -6.2 +/- 0.6 kcal/mol (eQuilibrator)
4. (S)-3-hydroxy-3-methylglutaryl-CoA acetoacetate-lyase (acetyl-CoA-forming) (rxn00991): HMG-CoA <=> Acetyl-CoA + Acetoacetate. EC 4.1.3.4; dG'0 -2.8 +/- 0.7 kcal/mol (eQuilibrator)
5. Acetyl-CoA:acetyl-CoA C-acetyltransferase (rxn00178): 2 Acetyl-CoA <=> CoA + Acetoacetyl-CoA. EC 2.3.1.9; dG'0 5.7 +/- 0.6 kcal/mol (openTECR)
6. L-leucine:NAD+ oxidoreductase (deaminating) (rxn00804): H2O + NAD + L-Leucine <=> NADH + NH3 + H+ + 4MOP. EC 1.4.1.9; dG'0 2.7 +/- 0.0 kcal/mol (openTECR)
7. R07601 (rxn07432): TPP + H+ + 4MOP <=> CO2 + 3-Methyl-1-hydroxybutyl-TPP. EC 1.2.4.4
8. R07602 (rxn07433): Lipoamide + 3-Methyl-1-hydroxybutyl-TPP <=> TPP + H+ + S-(3-Methylbutanoyl)-dihydrolipoamide-E. EC 1.2.4.4
9. R07599 (rxn07430): TPP + H+ + 3-Methyl-2-oxobutanoate <=> CO2 + 2-Methyl-1-hydroxypropyl-TPP. EC 1.2.4.4
10. R07600 (rxn07431): Lipoamide + 2-Methyl-1-hydroxypropyl-TPP <=> TPP + S-(2-Methylpropionyl)-dihydrolipoamide. EC 1.2.4.4; dG'0 -0.9 +/- 0.5 kcal/mol (eQuilibrator)
11. R07603 (rxn07434): TPP + H+ + 3MOP <=> CO2 + 2-Methyl-1-hydroxybutyl-TPP. EC 1.2.4.4
12. R07604 (rxn07435): Lipoamide + 2-Methyl-1-hydroxybutyl-TPP <=> TPP + H+ + S-(2-Methylbutanoyl)-dihydrolipoamide-E. EC 1.2.4.4
13. L-Leucine:2-oxoglutarate aminotransferase (rxn00806): 2-Oxoglutarate + L-Leucine <=> L-Glutamate + 4MOP. EC 2.6.1.42, 2.6.1.6, 2.6.1.67; dG'0 -0.4 +/- 0.1 kcal/mol (openTECR)
14. 4-methyl-2-oxopentanoate:ferredoxin oxidoreductase (decarboxylating; CoA-3-methylbutanoylating) (rxn14152): CoA + 4MOP + 2 Oxidizedferredoxin <=> CO2 + H+ + Isovaleryl-CoA + 2 Reducedferredoxin. EC 1.2.7.7
15. 3-methylbutanoyl-CoA:enzyme N6-(dihydrolipoyl)lysine S-(3-methylbutanoyl)transferase (rxn06586): Dihydrolipoamide + Isovaleryl-CoA <=> CoA + H+ + S-(3-Methylbutanoyl)-dihydrolipoamide-E. EC 2.3.1.168
16. (2S)-alpha-leucine 2,3-aminomutase (rxn00807): L-Leucine <=> L-beta-Leucine. EC 5.4.3.7; dG'0 2.0 +/- 0.7 kcal/mol (eQuilibrator)
17. (3R)-beta-leucine:NAD+ oxidoreductase(deaminating) (rxn02783): H2O + NAD + L-beta-Leucine <=> NADH + NH3 + H+ + beta-Ketoisocaproate. EC 1.4.1.9; dG'0 8.4 +/- 0.5 kcal/mol (eQuilibrator)
18. L-Valine:2-oxoglutarate aminotransferase (rxn00903): 2-Oxoglutarate + L-Valine <=> L-Glutamate + 3-Methyl-2-oxobutanoate. EC 2.6.1.42, 2.6.1.6
19. 3-methyl-2-oxobutanoate:ferredoxin oxidoreductase (decarboxylating;CoA-2-methylpropanoylating) (rxn13962): CoA + 3-Methyl-2-oxobutanoate + 2 Oxidizedferredoxin <=> CO2 + H+ + Isobutyryl-CoA + 2 Reducedferredoxin. EC 1.2.7.7
20. 2-methylpropanoyl-CoA:enzyme N6-(dihydrolipoyl)lysine S-(2-methylpropanoyl)transferase (rxn01925): Dihydrolipoamide + Isobutyryl-CoA <=> CoA + S-(2-Methylpropionyl)-dihydrolipoamide. EC 2.3.1.168; dG'0 1.4 +/- 0.4 kcal/mol (eQuilibrator)
21. L-Valine:NAD+ oxidoreductase(deaminating) (rxn01045): H2O + NAD + L-Valine <=> NADH + NH3 + H+ + 3-Methyl-2-oxobutanoate. EC 1.4.1.-, 1.4.1.23, 1.4.1.9
22. L-Isoleucine:oxygen oxidoreductase (deaminating) (rxn01574): H2O + O2 + L-Isoleucine => NH3 + H2O2 + 3MOP. EC 1.4.3.2; dG'0 -23.0 +/- 1.2 kcal/mol (Group contribution)
23. (S)-3-methyl-2-oxopentanoate:ferredoxin oxidoreductase (decarboxylating; CoA-2-methylbutanoylating) (rxn14109): CoA + 3MOP + 2 Oxidizedferredoxin <=> CO2 + H+ + 2-Methylbutyryl-CoA + 2 Reducedferredoxin. EC 1.2.7.7
24. (S)-2-methylbutanoyl-CoA:acceptor 2,3-oxidoreductase (rxn06334): 2-Methylbutyryl-CoA + A <=> Tiglyl-CoA + AH2. EC 1.3.8.1, 1.3.99.12, 1.3.99.3
25. (2S,3S)-3-Hydroxy-2-methylbutanoyl-CoA hydro-liase (rxn02934): 2-methyl-3-hydroxy-butyryl-CoA <=> H2O + Tiglyl-CoA. EC 4.2.1.17; dG'0 -0.2 +/- 0.5 kcal/mol (eQuilibrator)
26. L-Isoleucine:2-oxoglutarate aminotransferase (rxn01575): 2-Oxoglutarate + L-Isoleucine <=> L-Glutamate + 3MOP. EC 2.6.1.42
27. (S)-3-methyl-2-oxopentanoate:ferredoxin oxidoreductase (decarboxylating; CoA-2-methylbutanoylating) (rxn39909): CoA + 3MOP + 2 Oxidizedferredoxin <=> CO2 + H+ + 2 Reducedferredoxin + (S)-2-Methylbutanoyl-CoA
28. (S)-2-methylbutanoyl-CoA:acceptor 2,3-oxidoreductase (rxn39382): A + (S)-2-Methylbutanoyl-CoA <=> Tiglyl-CoA + AH2
29. Methylmalonyl-CoA epimerase (rxn01996): L-methylmalonyl-CoA <=> D-methylmalonyl-CoA. EC 5.1.99.1; dG'0 -0.0 +/- 0.0 kcal/mol (openTECR)
30. Propanoyl-CoA:carbon-dioxide ligase (ADP-forming) (rxn01355): ATP + Propionyl-CoA + H2CO3 <=> ADP + Phosphate + H+ + D-methylmalonyl-CoA. EC 6.4.1.3; dG'0 1.0 +/- 2.8 kcal/mol (openTECR)
31. 3-Hydroxyisopentyl-CoA hydro-lyase (rxn02888): 3-Hydroxyisovaleryl-CoA <=> H2O + Dimethylacryloyl-CoA. EC 4.2.1.17; dG'0 1.6 +/- 0.5 kcal/mol (eQuilibrator)
32. 3-methylbutanoyl-CoA:(acceptor) 2,3-oxidoreductase (rxn02866): FADH2 + Dimethylacryloyl-CoA => FAD + Isovaleryl-CoA. EC 1.3.8.4, 1.3.99.10, 1.3.99.3
33. 3-methylbutanoyl-CoA:enzyme N6-(dihydrolipoyl)lysine S-(3-methylbutanoyl)transferase (rxn39442): Isovaleryl-CoA + Enzyme N6-(dihydrolipoyl)lysine <=> CoA + S-(3-Methylbutanoyl)-dihydrolipoamide-E
34. (2S,3S)-3-hydroxy-2-methylbutanoyl-CoA:NAD+ oxidoreductase (rxn02933): NAD + 2-methyl-3-hydroxy-butyryl-CoA <=> NADH + H+ + 2-Methylacetoacetyl-CoA. EC 1.1.1.178, 1.1.1.35; dG'0 6.4 +/- 0.3 kcal/mol (eQuilibrator)
35. acetyl-CoA:propanoyl-CoA 2-C-acetyltransferase (rxn00676): Acetyl-CoA + Propionyl-CoA <=> CoA + 2-Methylacetoacetyl-CoA. EC 2.3.1.16, 2.3.1.9; dG'0 8.5 +/- 0.8 kcal/mol (eQuilibrator)
36. enzyme N6-(dihydrolipoyl)lysine:NAD+ oxidoreductase (rxn15694): NAD + Enzyme N6-(dihydrolipoyl)lysine <=> NADH + H+ + Enzyme N6-(lipoyl)lysine. EC 1.8.1.4
37. unnamed reaction (rxn39826): 2-Methyl-1-hydroxypropyl-TPP + Enzyme N6-(lipoyl)lysine <=> TPP + [Dihydrolipoyllysine-residue (2-methylpropanoyl)transferase] S-(2-methylpropanoyl)dihydrolipoyllysine
38. (S)-3-Hydroxy-3-methylglutaryl-CoA hydro-lyase (trans-3-methylglutaconyl-CoA-forming) (rxn01504): HMG-CoA <=> H2O + 3-Methylglutaconyl-CoA. EC 4.2.1.18; dG'0 1.6 +/- 0.5 kcal/mol (eQuilibrator)
39. 3-Methylcrotonoyl-CoA:carbon-dioxide ligase (ADP-forming) (rxn02889): ATP + H2CO3 + Dimethylacryloyl-CoA <=> ADP + Phosphate + H+ + 3-Methylglutaconyl-CoA. EC 6.4.1.4; dG'0 -3.0 +/- 0.4 kcal/mol (eQuilibrator)
40. (S)-Methylmalonate semialdehyde:NAD+ oxidoreductase (rxn02729): H2O + NAD + 3-Oxo-2-methylpropanoate => NADH + 2 H+ + Methylmalonate. EC 1.2.1.3; dG'0 -8.7 +/- 0.5 kcal/mol (eQuilibrator)
41. L-Alanine:3-oxopropanoate aminotransferase (rxn02925): L-Alanine + 3-Oxo-2-methylpropanoate <=> Pyruvate + L-3-Amino-isobutyrate. EC 2.6.1.18; dG'0 0.4 +/- 0.5 kcal/mol (eQuilibrator)
42. L-3-amino-isobutanoate:2-oxoglutarate aminotransferase (rxn02926): 2-Oxoglutarate + L-3-Amino-isobutyrate <=> L-Glutamate + 3-Oxo-2-methylpropanoate. EC 2.6.1.22; dG'0 -0.4 +/- 0.5 kcal/mol (eQuilibrator)
43. (S)-Methylmalonate semialdehyde:oxygen oxidoreductase (rxn11475): H2O + O2 + 3-Oxo-2-methylpropanoate => H2O2 + H+ + Methylmalonate. EC 1.2.3.1; dG'0 -41.5 +/- 0.8 kcal/mol (Group contribution)
44. (S)-3-Hydroxyisobutyryl-CoA hydro-lyase (rxn02949): H2O + Methacrylyl-CoA <=> (S)-3-Hydroxyisobutyryl-CoA. EC 4.2.1.17; dG'0 0.1 +/- 0.4 kcal/mol (eQuilibrator)
45. (S)-3-Hydroxyisobutyryl-CoA hydrolase (rxn03433): H2O + (S)-3-Hydroxyisobutyryl-CoA => CoA + H+ + 3-Hydroxyisobutyrate. EC 3.1.2.4; dG'0 -6.7 +/- 0.4 kcal/mol (eQuilibrator)
46. (S)-2-methylbutanoyl-CoA:enzyme N6-(dihydrolipoyl)lysine S-(2-methylbutanoyl)transferase (rxn06335): Dihydrolipoamide + 2-Methylbutyryl-CoA <=> CoA + H+ + S-(2-Methylbutanoyl)-dihydrolipoamide-E. EC 2.3.1.168
47. 2-methylpropanoyl-CoA:(acceptor) 2,3-oxidoreductase (rxn14277): Isobutyryl-CoA + A <=> Methacrylyl-CoA + AH2. EC 1.3.8.1, 1.3.99.-, 1.3.99.12, 1.3.99.3
48. (S)-Methylmalonate semialdehyde:NAD+ oxidoreductase (CoA-propanoylating) (rxn15094): NAD + CoA + (S)-Methylmalonate semialdehyde <=> NADH + CO2 + Propionyl-CoA. EC 1.2.1.27
49. 3-Hydroxy-2-methylpropanoate:NAD+ oxidoreductase (rxn15510): NAD + (S)-3-Hydroxyisobutyrate <=> NADH + H+ + (S)-Methylmalonate semialdehyde. EC 1.1.1.31, 1.1.1.35; dG'0 2.0 +/- 1.1 kcal/mol (openTECR)
50. aldehyde dehydrogenase (NAD+) (rxn35536): H2O + NAD + (S)-Methylmalonate semialdehyde => NADH + 2 H+ + Methylmalonate. dG'0 -9.0 +/- 0.4 kcal/mol (eQuilibrator)
51. 2-methylpropanoyl-CoA:enzyme N6-(dihydrolipoyl)lysine S-(2-methylpropanoyl)transferase (rxn39350): Isobutyryl-CoA + Enzyme N6-(dihydrolipoyl)lysine <=> CoA + [Dihydrolipoyllysine-residue (2-methylpropanoyl)transferase] S-(2-methylpropanoyl)dihydrolipoyllysine
52. (S)-2-methylbutanoyl-CoA:enzyme N6-(dihydrolipoyl)lysine S-(2-methylbutanoyl)transferase (rxn39383): Enzyme N6-(dihydrolipoyl)lysine + (S)-2-Methylbutanoyl-CoA <=> CoA + S-(2-Methylbutanoyl)-dihydrolipoamide-E
53. (S)-Methylmalonate semialdehyde:oxygen oxidoreductase (rxn39430): H2O + O2 + (S)-Methylmalonate semialdehyde => H2O2 + H+ + Methylmalonate. dG'0 -41.5 +/- 0.8 kcal/mol (Group contribution)
54. L-Alanine:3-oxopropanoate aminotransferase (rxn39449): L-Alanine + (S)-Methylmalonate semialdehyde <=> Pyruvate + L-3-Amino-isobutyrate. dG'0 0.1 +/- 0.5 kcal/mol (eQuilibrator)
55. L-3-amino-isobutanoate:2-oxoglutarate aminotransferase (rxn39450): 2-Oxoglutarate + L-3-Amino-isobutyrate <=> L-Glutamate + (S)-Methylmalonate semialdehyde. EC 2.6.1.22; dG'0 -0.1 +/- 0.5 kcal/mol (eQuilibrator)
56. (S)-3-Hydroxyisobutyryl-CoA hydrolase (rxn39480): H2O + (S)-3-Hydroxyisobutyryl-CoA => CoA + H+ + (S)-3-Hydroxyisobutyrate. dG'0 -7.0 +/- 0.4 kcal/mol (eQuilibrator)
57. unnamed reaction (rxn39827): 3-Methyl-1-hydroxybutyl-TPP + Enzyme N6-(lipoyl)lysine <=> TPP + S-(3-Methylbutanoyl)-dihydrolipoamide-E
58. unnamed reaction (rxn39828): 2-Methyl-1-hydroxybutyl-TPP + Enzyme N6-(lipoyl)lysine <=> TPP + S-(2-Methylbutanoyl)-dihydrolipoamide-E